MNXR183317: (R)-2-hydroxycarboxylate:NAD+ oxidoreductase

Reaction: NADH (MNXM10) + 2-Oxo acid (MNXM730326) = (R)-2-Hydroxyacid (MNXM729444) + NAD(+) (MNXM8)
Not balanced or not checked.
EC numbers: 1.1.1.345 (D-2-hydroxyacid dehydrogenase (NAD(+)))

The same reaction in each source database:
- ModelSEED rxn40085 ((R)-2-hydroxycarboxylate:NAD+ oxidoreductase): NAD + (R)-2-Hydroxyacid = NADH + H+ + 2-Oxo acid
